Pathway figure: Antiviral immunity and virus-mediated antagonism in disease vector mosquitoes
Paper: Antiviral immunity and virus-mediated antagonism in disease vector mosquitoes. Glady Hazitha Samuel, et al. Trends Microbiol. ;26(5):447-461. PMC5910197, F1

Caption: Viral replication triggers Dcr-2 processing of dsRNA intermediates into siRNA duplexes. Virus-derived siRNAs are then loaded into the RISC, a guide strand acting as a specificity determinant for the targeting and degradation of cognate viral mRNAs. VSRs bind long dsRNAs (YFV C, FHV B2, DCV 1A, H1N1 NS1 or TCV P38) preventing processing by Dicer, and/or the smaller siRNA duplexes (FHV B2, H1N1 NS1, TCV P38 or CymRSV) preventing loading into the RISC. VSRs may in some cases also interact directly with Ago2 (CrPV 1A or TCV P38) to inhibit slicing activity.
